Caption: a In this report, one step synthesis of BFFs. b The proposed reaction pathway.
Paper: Acyl radical to rhodacycle addition and cyclization relay to access butterfly flavylium fluorophores. Jiangliang Yin, et al. Nat Commun. 2019;10:5664. PMC6906420, F2
Pathway figure: Acyl radical to rhodacycle addition and cyclization relay to access butterfly flavylium fluorophores
